Organism: Neospora caninum Liverpool
Source: Library of Apicomplexan Metabolic Pathways (LAMP)

Enzymes:
- 3-deoxy-7-phosphoheptulonate synthase; EC Number: 2.5.1.54; Gene id: NCLIV_004821
- Aminodeoxy-chorismate synthase/Aminodeoxy-chorismate lyase/Anthranilate synthase; EC Number: 2.6.1.85; 4.1.3.27; Gene id: NCLIV_022000
- Aminodeoxy-chorismate lyase; EC Number: 4.1.3.38; Gene id: Missing in annotation
- Pentafunctional 3-dehydroquinate synthase/3-dehydroquinate dehydratase/shikimate dehydrogenase/shikimate kinase/5-Enolpyruvylshikimate-3-phosphate synthase; EC Number: 4.2.3.4; 4.2.1.10; 1.1.1.25; 2.7.1.71; 2.5.1.19; Gene id: NCLIV_053120
- Chorismate synthase; EC Number: 4.2.3.5; Gene id: NCLIV_023120

This is the pathway Shikimate biosynthesis

Shikimic acid or shikimate is an important metabolite in plants and micro organisms and absent in animals. Shikimate is important for many biosynthetic processes including that of folate, aromatic amino acids and ubiquinone. This is because chorismate, the precursor for these pathways is synthesised from shikimate. Chorismate is de novo synthesised from erythrose-4-phosphate, a product of pentose phosphate cycle and phosphoenolpyruvate, a product of glycolysis via the intermediate shikimate in seven reactions. The steps 2-6 of shikimate biosynthesis pathway (4.2.3.4, 4.2.1.10, 1.1.1.25, 2.7.1.71 & 2.5.1.19 respectively) is carried out by a penta-functional protein called AROM peptide in yeast [1] and all these activities are annotated to a single protein (TGME49_107040/NCLIV_053120) in Toxoplasma gondii and Neospora caninum. The InterProScan shows the presence of functional domains for all these activities in this protein. The Plasmodium falciparum gene models show that the first three enzymes of AROM peptide (steps 2-4) are missing, whereas the bifunctional protein PFB0280w possesses last two activities. It has been suggested back in 2002 by Gardner et al that the there has been a predicted protein with low sequence similarity to AROM peptide observed [2]. Although these enzymes are missing in the genome, Shikimate biosynthesis pathway is reconstructed in MPMP on the basis of experimental evidences available.
The first of these evidences came from P. falciparum auxotrophic strains which depends on exogenous supply of 4-aminobenzoate (PABA) in contrast to wild type strains [3]. The treatment with shikimate analogues, (6R)-6-Fluoro-shikimate and (6S)-6-fluoro-shikimate has resulted in inhibition of P. falciparum growth and reversal of it with PABA suggested the specific targeting of shikimate pathway [4].The presence of shikimate pathway was also demonstrated in T. gondii and P. falciparum by treating the parasites with the herbicide glyphosate, an inhibitor of 5-enolpyruvylshikimate-3-phosphate synthase enzyme. This has resulted in the inhibition of growth of in vitro T. gondii tachyzoites and erythrocyte stages of P. falciparum. This effect was reversible with addition of PABA or folate in medium suggesting the role of shikimate pathway in providing precursors for folate biosynthesis. The glyphosphate inhibition of growth was also observed in Cryptosporidium parvum and the effect was not recovered with folate or PABA suggesting that this pathway does more than simply providing folate precursors in C. parvum [5]. In addition, the enzymes chorimsate dehydrogenase, 3-dehydroquinate dehydratase and shikimate kinase was also detected in T. gondii extracts and the enzyme chorimsate synthase was cloned from both P. falciparum and T. gondii. Sulfonamide, a component of anti-malarial drug Fansidar competes with PABA for dihydropteroate synthase and the dihydropteroate anologue synthesised from sulfonamide is toxic and inhibits dihydrofolate synthase enzyme. The comparison of sulfonamide-resistant and sensitive strains of P. falciparum demonstrated that the resistant strain does not require PABA from medium, whereas sensitive strains uptake PABA. This also confirms the presence of shikimate de novo biosynthesis pathway and its role in providing PABA for folate biosynthesis. In addition, four enzymes of shikimate pathway namely 3-deoxy-7-phosphoheptulonate synthase, shikimate dehydrogenase, shikimate kinase and aminodeoxy-chorismate lyase (PABA synthetase) were detected in both sensitive and resistant strains of P. falciparum. Of these, the former three enzymes were found in similar amounts, whereas only PABA synthetase was detected 2.5 fold higher in resistant strains confirming that it can compensate by upregulating synthesis of PABA from chorismate [6]. These results suggest that complete shikimate pathway is present and it can be an effective drug target for Malaria, Toxoplasmosis, Neosporosis and Cryptosporidiosis. Although these results confirm the importance of this pathway in providing PABA for folate biosynthesis, the role of shikimate pathway in ubiquinone biosynthesis is not clear.

Sources and fates of metabolites:
- substrate D-Erythrose-4-P, from Pentose phosphate cycle
- product Chorismate, used in Ubiquinone metabolism
- substrate Phosphoenolpyruvate, from Glycolysis
- product 4-Aminobenzoate, used in Folate biosynthesis
- substrate Anthranilate, from ?
